Steps of a mouse lipid pathway (LIPID MAPS):

Start: LPA [1-acyl-sn-glycero-3-phosphate], LMGP10050000, formed by Gpam
1. LPA => PA [1,2-diacyl-sn-glycero-3-phosphate], LMGP10010000; enzyme: Agpat4, Agpat6
2. PA => 1,2-DG [1,2-diacyl-sn-glycerol], LMGL02010000; enzyme: Ppap2a
3. 1,2-DG => PC [1,2-diacyl-sn-glycero-3-phosphocholine], LMGP01010000; enzyme: Chpt1
4. PC => PS [1,2-diacyl-sn-glycero-3-phosphoserine], LMGP03010000; enzyme: Ptdss1

The entry described above is Biosynthesis of PS (via PC).